4-hydroxyphenylacetate degradation in an organism that the file does not name
Subsystem of OptFlux repository model iAK692, a genome-scale metabolic model of an organism that the file does not name. It holds 7 reactions and 2 genes.

1. SP0506, EC 1.14.14.-
   O2 + FADH2 + 4-hydroxyphenylacetate <=> H2O + FAD + 3,4-dihydroxyphenylacetate + H+  (cytosol)
   Genes: unknown gene

2. SP0507, EC 1.13.11.15
   O2 + 3,4-dihydroxyphenylacetate <=> 2-hydroxy-5-carboxymethylmuconate semialdehyde + H+  (cytosol)
   Genes: unknown gene

3. SP0508, EC 1.2.1.60
   2-hydroxy-5-carboxymethylmuconate semialdehyde + NAD+ + H2O <=> 5-carboxymethyl-2-hydroxymuconate + NADH + 2 H+  (cytosol)
   Genes: unknown gene

4. SP0509, EC 5.3.3.10
   5-carboxymethyl-2-hydroxymuconate <=> 5-carboxy-2-oxohept-3-enedioate  (cytosol)
   Genes: SPLC1_S360500

5. SP0510, EC 4.1.1.68
   5-carboxy-2-oxohept-3-enedioate + H+ => 2-hydroxyhepta-2,4-dienedioate + CO2  (cytosol)
   Genes: unknown gene

6. SP0511, EC 4.2.1.-
   2-hydroxyhepta-2,4-dienedioate + H2O <=> 4-hydroxy-2-ketopimelate  (cytosol)
   Genes: unknown gene

7. SP0512, EC 4.1.2.20
   4-hydroxy-2-ketopimelate <=> succinate-semialdehyde + pyruvate  (cytosol)
   Genes: SPLC1_S371200

Genes: SPLC1_S360500, SPLC1_S371200